# IRF2 (interferon regulatory factor 2)

Organism: Homo sapiens
Source: PhosphoSitePlus regulatory sites

Modified sites with a known effect (4):
- K75 acetylation: GVDKPDPkTWKANFR | domain IRF | process: cell growth, induced; transcription, induced | note: acetylated in a cell growth-dependent manner | PMID 12738767
- K137 sumoylation: EDKVKHIkQEPVESS | process: transcription, inhibited | PMID 18514056
- K166 sumoylation: AVLTSTIkNEVDSTV | process: transcription, inhibited | PMID 18514056
- K293 sumoylation: PDLQVTIkEESNPVP | process: transcription, inhibited | PMID 18514056

Protein type: DNA-binding; Transcription factor
UniProt: P14316
